# TCA cycle - Pseudomonas aeruginosa 2

Organism: Pseudomonas aeruginosa PAO1
Source: PAMDB

## Reactions of these enzymes among the pathway's metabolites
1. Succinyl-CoA + Adenosine diphosphate + Phosphate + ADP => Adenosine triphosphate + Coenzyme A + Succinic acid; enzyme: Succinyl-CoA ligase [ADP-forming] subunit beta (sucC)

## Proteins
3-isopropylmalate dehydratase large subunit (leuC, PA3121); Isocitrate dehydrogenase [NADP] (icd, PA2623); Succinyl-CoA ligase [ADP-forming] subunit beta (sucC, PA1588)

## Metabolites
L-Malic acid; Adenosine diphosphate; Coenzyme A; Phosphate; NADH; D-threo-Isocitric acid; Carbon dioxide; Oxoglutaric acid; Ubiquinone-1; Water; NADP; NADPH; Oxalacetic acid; Succinic acid; Hydrogen Ion; Adenosine triphosphate; cis-Aconitic acid; Citric acid; NAD; Succinyl-CoA; Fumaric acid; Acetyl-CoA